# miniconductance mechanosensitive channel
KEGG ortholog K16053
Symbol: ybdG, mscM

Functional classification
  KEGG Orthology (KO) > Brite Hierarchies > Protein families: signaling and cellular processes > Transporters
  Transporters > Other transporters > Pores ion channels

Genes in model organisms
  Escherichia coli K-12 MG1655: ybdG
  Pseudomonas aeruginosa PAO1: PA3468

Cross-references
  COG: COG0668
  GO: 0008381
  TC: 1.A.23.4.5

References
  Pivetti CD et al. Two families of mechanosensitive channel proteins. Microbiol Mol Biol Rev 67:66-85, table of contents (2003) doi:10.1128/MMBR.67.1.66-85.2003
